Organism: Klebsiella pneumoniae subsp. pneumoniae MGH 78578
Source: RegPrecise 3
Regulator type: Transcription factor
Regulation mode: repressor
Size: 2 genes in 1 operons
Method: comparative genomics reconstruction; positions are relative to the first gene's start codon

Regulated operons:
- lacZ-lacY. Site: AAATGTGAGCGGATAACAATT at -37 (score 7.2). Genes: lacZ (KPN_pKPN3p05871): Beta-galactosidase (EC 3.2.1.23); lacY (KPN_pKPN3p05870): Lactose permease, MFS family.

Regulon: LacI regulon
Biological process: Lactose utilization
Effector: Allolactose
Regulator family: LacI
Regulator locus tag: KPN_pKPN3p05872
Regulog: LacI - Enterobacteriales
